A KEGG ortholog group

## Diseases
  Glutaric acidemia (H00178)
  Secondary hyperammonemia (H01400)

## Functional classification
  KEGG Orthology (KO) > Not Included in Pathway or Brite > Unclassified: metabolism > Energy metabolism

Name of this ortholog: electron transfer flavoprotein beta subunit
KEGG ortholog K03521
Symbol: fixA, etfB

## Genes in model organisms
  Homo sapiens (human): ETFB
  Mus musculus (house mouse): Etfb
  Drosophila melanogaster (fruit fly): Etfb
  Caenorhabditis elegans (nematode): F23C8.5
  Saccharomyces cerevisiae (budding yeast): CIR1
  Arabidopsis thaliana (thale cress): ETFBETA
  Escherichia coli K-12 MG1655: fixA
  Bacillus subtilis subsp. subtilis 168: etfB
  Rattus norvegicus (rat): Etfb
  Danio rerio (zebrafish): etfb
  Schizosaccharomyces pombe (fission yeast): etf2
  Oryza sativa japonica (Japanese rice): Beta-ETF
  Mycobacterium tuberculosis H37Rv: fixA
  Pseudomonas aeruginosa PAO1: etfB, PA5401

## Cross-references
  COG: COG2086
  GO: 0009055

## References
  Finocchiaro G et al. cDNA cloning and mitochondrial import of the beta-subunit of the human electron-transfer flavoprotein. Eur J Biochem 213:1003-8 (1993) PMID:8504797
  Sperotto RA et al. The electron transfer flavoprotein fixABCX gene products from Azospirillum brasilense show a NifA-dependent promoter regulation. Curr Microbiol 49:267-73 (2004) doi:10.1007/s00284-004-4318-3
